MNXR109116: 15-cis-phytoene:acceptor oxidoreductase

Reaction: Reduced acceptor + all-trans-zeta-carotene = all-trans-phytofluene + Acceptor
Not balanced or not checked.
Compounds:
- Reduced acceptor (MNXM1102419; keggC:C00030)
- all-trans-zeta-carotene (MNXM726184; chebi:28068), C40H60, charge 0, SMILES CC(C)=CCC/C(C)=C/CC/C(C)=C/C=C/C(C)=C/C=C/C=C(C)/C=C/C=C(\C)CC/C=C(\C)CCC=C(C)C
- all-trans-phytofluene (MNXM1364456; chebi:28129), C40H62, charge 0, SMILES CC(C)=CCC/C(C)=C/CC/C(C)=C/C=C/C(C)=C/C=C/C=C(\C)CC/C=C(\C)CC/C=C(\C)CCC=C(C)C
- Acceptor (MNXM8975; keggC:C00028)
EC numbers: 1.3.5.5 (15-cis-phytoene desaturase); 1.3.99.28 (phytoene desaturase (neurosporene-forming)); 1.3.99.29 (phytoene desaturase (zeta-carotene-forming)); 1.3.99.30 (phytoene desaturase (3,4-didehydrolycopene-forming))

The same reaction in each source database:
- KEGG R04787 (15-cis-phytoene:acceptor oxidoreductase): all-trans-Phytofluene + Acceptor <=> all-trans-zeta-Carotene + Reduced acceptor
